2,2-dialkylglycine carboxylyase(amino-transferring)
KEGG reaction R03854

Equation
2,2-Dialkylglycine + Pyruvate <=> Dialkyl ketone + CO2 + L-Alanine

Compounds
- CO2 (C00011, CO2)
- Pyruvate (C00022, C3H4O3)
- L-Alanine (C00041, C3H7NO2)
- Dialkyl ketone (C02146, COR2)
- 2,2-Dialkylglycine (C02623, C2H3NO2R2)

Substrate-product pairs
- Pyruvate / L-Alanine (RC00008)
- Dialkyl ketone / 2,2-Dialkylglycine (RC01009)

Enzymes
- 2,2-dialkylglycine decarboxylase (pyruvate) (EC 4.1.1.64)

Cross-references
- RHEA: 16076
